E3 ubiquitin ligase: SPSB3 (splA/ryanodine receptor domain and SOCS box containing 3)
Species: Homo sapiens
Database: UbiBrowser, known E3 ligase substrates
Description: E3 family: DWD

Substrates (3):
- TUFM (Tu translation elongation factor, mitochondrial): SPSB3-mediated K48- and K63- linked ubiquitination and degradation of TUFM promote apoptosis induced by myocardial ischemia/reperfusion injury.; PMID 42082827
- CGAS (cyclic GMP-AMP synthase): We targeted SPSB3 in naive HeLa cells by siRNA and observed reduced Lys48-linked ubiquitylation of endogenous cGAS, consistent with a role of CRL5–SPSB3 in promoting proteasomal degradation of the protein; PMID 38418882
- SNAI1 (snail family transcriptional repressor 1): In this study, we carried out a luciferase-based genome-wide screening using small interfering RNA library against ~200 of E3 ligases and ubiquitin-related genes and identified SOCS box protein SPSB3 as a novel E3 ligase component that targets SNAIL into polyubiquitination and degradation in response to GSK-3beta phosphorylation of SNAIL; PMID 29059170
